Disease: Subacute myelo-optico-neuropathy (SMON)
KEGG disease H01578
Category: Neurodegenerative disease

Subacute myelo-optico-neuropathy (SMON) is a severe neurodegenerative disorder caused by poisoning due to over-dose and prolonged oral administration of clioquinol. SMON is characterized by subacute onset of sensory and motor disorders in the lower half of the body and visual impairment preceded by abdominal symptoms, such as abdominal pain and diarrhea. Despite clinical features mimicking infection or multiple sclerosis, the discovery of the green hairy tongue and the green urine in SMON patients aroused researchers' interest and thereby began solving the cause of SMON. The green color was derived from a chelate compound of clioquinol with ferric iron. A large number of SMON were observed throughout Japan, and the total number of cases reached nearly 10,000 by 1970. After the governmental ban on the use of clioquinol in September 1970, there was a dramatic disappearance of new case of SMON. However, in Japan, there are still more than 2500 SMON patients suffering from severe dysesthesia/paresthesia and ataxic paraplegia.

[Classification]
- Human diseases in ICD-11 classification > 08 Diseases of the nervous system > Nutritional or toxic disorders of the nervous system > 8D43  Neurological disorders due to toxicity

[Cross-references]
- ICD-11: 8D43.20
- MeSH: D011115

[References]
- Kimura E et al. Cervical MRI of subacute myelo-optico-neuropathy. Spinal Cord 49:182-5 (2011) doi:10.1038/sc.2010.68
- Igata A. Subacute myelooptic neuropathy, beriberi, and HTLVIassociated myelopathy: elucidation of some neurological diseases in Japan. Pol Arch Med Wewn 122 Suppl 1:32-41 (2012)
- Hata T et al. Mechanism of the analgesic effect of neurotropin. Jpn J Pharmacol 48:165-73 (1988) PMID:3210443
